ATP-induced cell death: a novel hypothesis for osteoporosis
ATP-induced cell death: a novel hypothesis for osteoporosis. Wei Wang, et al. Front Cell Dev Biol. 2023;11:1324213. PMC10755924, F2

Schematic diagram of the interaction between ATP-induced cell death and bone Mesenchymal stem cells of the bone marrow: ATP activation of cells shows P2R, cell autosecretion of IL-1 and other factors, whereas ATP induction of cell death releases IL-18 and other factors that act on mesenchymal stem cells of the bone marrow. Additionally, P2R-positive cells that are stimulated by ATP also activate the P38 MAPK/JNK/ERK1/2/NF-kB signaling pathway, which encourages mesenchymal stem cells in the bone marrow to develop into OBs.

Automatic matches of the figure's words to Homo sapiens gene names (unchecked): TNF, IL6, IL18, ATP8A2, P2RX1, P2RX2, P2RX3, P2RX4, P2RX5, P2RX6, P2RX7, P2RY1, P2RY2, P2RY4, P2RY6, P2RY8, P2RY10, P2RY11, P2RY12, P2RY13, P2RY14, LPAR4, LPAR6, MAPK3, MAPK1, NFKB1, MAPK8, MAPK9, MAPK10, MAPK11, MAPK12, MAPK13, MAPK14, CRK, AIMP2, GRAP2, AHSA1, POLDIP2, MSC, SLC25A37
